Facial cartilage structures are reduced in size and morphologically distorted leads to Increase, Early Life Stage Mortality
Key event relationship 2686, AOP-Wiki
Upstream event: Facial cartilage structures are reduced in size and morphologically distorted
Downstream event: Increase, Early Life Stage Mortality

Taxa (evidence): fish (low)
Life stages: Embryo (moderate), Development (moderate)
Sex: Unspecific (moderate)

Part of:
- Aryl hydrocarbon receptor activation leading to early life stage mortality via sox9 repression induced impeded craniofacial development (AOP 455)

Description:
- This KER describes evidence for craniofacial malformations (including smaller and morphologically distorted facial cartilage structure) leading to early life stage mortality.
- Most of the evidence comes from biological plausibility, with some supporting evidence from the mammalian literature.
- The occurrence of craniofacial malformations in fish and wildlife is still regarded as an adverse outcome in several regulatory contexts. For example, animal craniofacial deformities, specifically in birds and fish, are a commonly cited Beneficial Use Impairment (BUI) at Great Lakes Areas of Concern (AOCs) (IJC 1991). Significant reductions in the occurrence and prevalence of deformities at these sites is a criterion for delisting. Consequently, craniofacial malformation is an important phenotype for risk assessment of Ahr activating chemicals, even if it does not directly lead to reduced survival.

Biological plausibility:
- It is reasonable to infer that malformed jaw structure of animals in the wild could impact their feeding success, leading to reduced growth and possible early mortality. Impacts on animals to capture prey can also lead to population-wide changes to both the predators and prey (Weis et al. 2001), constraining foraging patterns and thus recruitment success.

Uncertainties and inconsistencies:
- Few studies have demonstrated the relationships between jaw malformations, reduced feeding, and mortality in fish (Noble et al. 2012).
- Specifically, studies in developing zebrafish and mummichog (Fundulus heteroclitus) have found that low concentrations of TCDD or PCB126 exposure can lead to subtle malformations in the lower jaw, in addition to reduced feeding capabilities of the fish (Couillard et al. 2011; King Heiden et al. 2009). However, both studies observed a reduction in feeding even in the fish that did not display jaw malformations, consequently, reduced feeding was not directly linked to an inability to capture prey due to the craniofacial deformity. Overall, it is likely that a combination of different malformations (ex: effects on both the heart and jaw) contribute to Ahr activation-induced mortality.
- The above results are corroborated by an evaluation of TCDD toxicity in seven fish species, where despite the observation of craniofacial malformations in all species, TCDD toxicity, including mortality, decreased once exogenous feeding began suggesting the lack of a strong causal link between craniofacial malformations and poor survival (Elonen et al. 1998).
- An important caveat to the conclusions based on laboratory studies is that the relative abundance of food in an experimental test system relative to the natural environment may hide minor impacts on feeding efficiency that could be more impactful in nature. However, field-based investigations of the effect of craniofacial malformations on prey capture, feeding, and overall ecological fitness are difficult to address due to inherent complexities of the ecosystem.

Known modulating factors:
| | |

References:
- Couillard CM, Légaré B, Bernier A, Dionne Z. 2011. Embryonic exposure to environmentally relevant concentrations of pcb126 affect prey capture ability of fundulus heteroclitus larvae. Mar Environ Res. 71(4):257-265.
- Elonen GE, Spehar RL, Holcombe GW, Johnson RD, Fernandez JD, Erickson RJ, Tietge JE, Cook PM. 1998. Comparative toxicity of 2, 3, 7, 8‐tetrachlorodibenzo‐p‐dioxin to seven freshwater fish species during early life‐stage development. Environmental Toxicology and Chemistry: An International Journal. 17(3):472-483.
- IJC. 1991. Commission approves list/delist criteria for great lakes areas of concern. Focus Int Comm Act. 16:2019-2003.
- King Heiden TC, Spitsbergen J, Heideman W, Peterson RE. 2009. Persistent adverse effects on health and reproduction caused by exposure of zebrafish to 2,3,7,8-tetrachlorodibenzo-p-dioxin during early development and gonad differentiation. Toxicol Sci. 109(1):75-87.
- Noble C, Jones HA, Damsgard B, Flood MJ, Midling KO, Roque A, Saether BS, Cottee SY. 2012. Injuries and deformities in fish: Their potential impacts upon aquacultural production and welfare. Fish Physiol Biochem. 38(1):61-83.
- Weis JS, Smith G, Zhou T, Santiago-Bass C, Weis P. 2001. Effects of contaminants on behavior: Biochemical mechanisms and ecological consequences: Killifish from a contaminated site are slow to capture prey and escape predators; altered neurotransmitters and thyroid may be responsible for this behavior, which may produce population changes in the fish and their major prey, the grass shrimp. BioScience. 51(3):209-217.